Organism: Homo sapiens
Source: KEGG-PC, pathway

Members (21):
B3KRZ3, CDA, CES2, CES5A, CYP2A13, CYP3A43, DPYD, DPYS, F5H5R8, GMPS, GUSB, HPRT1, ITPA, Q5DT02, TPMT, TYMP, UCK1, UMPS, UPB1, UPP2, XDH

Category: Drug metabolism - other enzymes